Intraindividual variability in urine AGT, gremlin, and MMP‐7
Urinary excretion of RAS, BMP, and WNT pathway components in diabetic kidney disease. Maryam Afkarian, et al. Physiol Rep. 2014 May 1;2(5):e12010. PMC4098738, F1

Intraindividual variability in urine AGT, gremlin, and MMP‐7. Distribution of coefficients of variation (CV) for each analyte measured in urine samples collected at 0, 3, and 12 months. An/Cr, analyte to creatinine ratio in spot and 24‐h urine collections; AnER, analyte excretion rate. The dashed lines represent the intraindividual CVs for urine albumin excretion in the same samples.
